ATAD3C
Organism: Homo sapiens
Identifier: Q5T2N8
Protein name: ATPase family AAA domain-containing protein 3C

Regulation collected from pathway and interaction resources:
1. AR (Androgen receptor) regulates transcription of ATAD3C [HTRIdb; PMID 20610535]
2. E2F4 (Transcription factor E2F4) regulates transcription of ATAD3C [HTRIdb; PMID 17531812]

Intercellular roles and location: intracellular, transmembrane